Proposed positive feedback mechanism for Th17 cell-secreted IL-17A and NLRP3 inflammasome activity in a circuit
Transcriptomic analysis reveals a controlling mechanism for NLRP3 and IL-17A in dextran sulfate sodium (DSS)-induced colitis. Tien-Jen Lin, et al. Sci Rep. 2018;8:14927. PMC6175949, Figure 8

The proposed positive feedback mechanism for Th17 cell-secreted IL-17A and NLRP3 inflammasome activity in a circuit. In this proposed mechanism, specific natural compounds, such as luteolin, and wedelolactone, exhibited anti-colitis activity and suppressed IL-17A expression in Th17 cells and IL-17R-activated signaling at the post-transcriptional level, which further activated the specific TLR pathway and NLRP3 inflammasome. We also included the possibility that these phytochemicals can suppress the expression of specific inflammasome components, such as NLRP3 and NLRP1, via yet unknown mechanisms.

Text mining of the figure suggests these Homo sapiens genes: NLRP3, NLRP1, IL1B, IL16
